Neuraminidase (gene NA, UniProt Q8JSD9, HMDBP14423)

Organism: Influenza A virus (A/Fort Monmouth/1/1947-mouse adapted(H1N1))
EC: 3.2.1.18
Specific function: Catalyzes the removal of terminal sialic acid residues from viral and cellular glycoconjugates. Cleaves off the terminal sialic acids on the glycosylated HA during virus budding to facilitate virus release. Additionally helps virus spread through the circulation by further removing sialic acids from the cell surface. These cleavages prevent self-aggregation and ensure the efficient spread of the progeny virus from cell to cell. Otherwise, infection would be limited to one round of replication. Described as a receptor-destroying enzyme because it cleaves a terminal sialic acid from the cellular receptors. May facilitate viral invasion of the upper airways by cleaving the sialic acid moieties on the mucin of the airway epithelial cells. Likely to plays a role in the budding process through its association with lipid rafts during intracellular transport. May additionally display a raft-association independent effect on budding. Plays a role in the determination of host range restriction on replication and virulence. Sialidase activity in late endosome/lysosome traffic seems to enhance virus replication.
Domains: Neur (PF00064)

Gene Ontology
Biological process: carbohydrate metabolic process; viral budding from plasma membrane
Cellular component: integral to membrane; host cell plasma membrane; virion membrane
Molecular function: metal ion binding; exo-alpha-(2->3)-sialidase activity; exo-alpha-(2->6)-sialidase activity; exo-alpha-(2->8)-sialidase activity

References
PMID 16192481, PMID 15567494, PMID 15744059, PMID 10823895, PMID 10426210, PMID 12136133